Pathway figure: Dual response to Endoplasmic Reticulum (ER) stress conditions in normal epithelial cells and cancer cells via the protein kinase R (PKR)-like endoplasmic reticulum kinase (PERK)-dependent Unfolded Protein Response (UPR) signaling pathway activation
Paper: Dual role of Endoplasmic Reticulum Stress-Mediated Unfolded Protein Response Signaling Pathway in Carcinogenesis. Natalia Siwecka, et al. Int J Mol Sci. 2019 Sep;20(18):4354. PMC6770252, F1
Candidate Homo sapiens genes, from OCR of the figure and alias matching: EIF2AK3, EIF2A, EIF2S1, ATF4, DDIT3

Caption: Dual response to Endoplasmic Reticulum (ER) stress conditions in normal epithelial cells and cancer cells via the protein kinase R (PKR)-like endoplasmic reticulum kinase (PERK)-dependent Unfolded Protein Response (UPR) signaling pathway activation. Numerous stress-inducing factors may contribute to impaired formation of proteins and their subsequent accumulation, resulting in activation of UPR signaling pathway in both cell types. While in normal cells their origin is mainly extracellular and rather occasional, cancer cells are shown to be permanently exposed to self-induced, chronic stressors as an effect of their own metabolism. This is the reason why they developed adaptive mechanisms to deal with severe stress conditions and avoid apoptosis, which results in a positive feedback loop. The PERK/eukaryotic translation initiation factor 2α/activating transcription factor 4 (PERK-eIF2α-ATF4) axis is certainly involved in both pro-survival and pro-apoptotic signaling pathways.
